bimane (cpd15933) in ModelSEED biochemistry

formula C10H12N2O2, charge 0, mass 192.0

BiGG bmn

Formed in:
- bimane [inside] <=> bimane [outside] (rxn10830)
Consumed in:
- bimane + mycothiol (reduced) <=> 2 H+ + bimane conjugated mycothiol (mtb) (rxn10802)